EC 2.3.1.180: beta-ketoacyl-[acyl-carrier-protein] synthase III (BRENDA) (part 6 of 12)
Reaction: acetyl-CoA + a malonyl-[acyl-carrier protein] = an acetoacetyl-[acyl-carrier protein] + CoA + CO2

Inhibitors (-) (continued):
- rifampicin (inhibition of the recombinant enzyme in transformed Mycobacterium bovis strain BCG in vivo); Mycobacterium tuberculosis [Choi 2000b]
- S-[2-(4-methoxyphenyl)-2-oxoethyl] benzenesulfonothioate; Plasmodium falciparum [Lee 2009c]
- SB-418011; Escherichia coli [Wang 2013]
- SB418011; Escherichia coli [Zhou 2017]
- SB418011 (potent inhibition, the IC50 is 16 nM); Streptococcus pneumoniae [Khandekar 2001]
- secnidazole; Escherichia coli [Zhang 2011]
- thiolactomycin; Escherichia coli, Haemophilus influenzae, Streptococcus pneumoniae, Plasmodium falciparum, Mycobacterium tuberculosis, Streptococcus gordonii, Yersinia pestis [Castillo 2008, Lee 2009c, Al-Balas 2009, Shamim 2015, Nanson 2015]
- thiolactomycin (inhibition of the purified enzyme in vitro, and of the recombinant enzyme in transformed Mycobacterium bovis strain BCG in vivo); Mycobacterium tuberculosis [Choi 2000b]
- thiolactomycin (inhibits both KAS III and ACAT activities); Streptomyces glaucescens [Han 1998]
- thiolactomycin (specific for FabH); Escherichia coli [Ramamoorthy 2013]
- thiolactomycin (uncompetitive, IC50 is 0.7 mM); Pisum sativum [Jones 2003]
- thiolactomycin (weak inhibition, IC50 is above 0.1 mM); Staphylococcus aureus [He 2002]
- thiolactomycin (weak inhibition, the IC50 is 0.008 mM); Streptococcus pneumoniae [Khandekar 2001]
- YKAs3003; Escherichia coli [Zhou 2017]

Ki:
- inhibition kinetics; Escherichia coli, Cuphea lanceolata [Heath 1996, Brueck 1996]

IC50:
- IC50 for platencin is 0.00391 ng/ml; Staphylococcus aureus [Wang 2007]
- 0.00000212 mM for 2-(benzenesulfonyl)naphthalene-1,4-diol (pH 7.4, 23°C); Escherichia coli [Alhamadsheh 2008]
- 0.000004 mM for 2-hydroxy-6-[(2-phenoxybiphenyl-4-carbonyl)amino]benzoic acid (IC50 is 0.000004 mM); Enterococcus faecalis [Nie 2005]
- 0.000004 mM for 2-hydroxy-6-[[(2-phenoxybiphenyl-4-yl)carbonyl]amino]benzoic acid; Streptococcus pyogenes, Enterococcus faecium [Castillo 2008]
- 0.0000088 mM for 2-(4-chlorobenzene-1-sulfonyl)naphthalene-1,4-diol (pH 7.4, 23°C); Escherichia coli [Alhamadsheh 2008]
- 0.0000097 mM for 2-(4-propylbenzene-1-sulfonyl)naphthalene-1,4-diol (pH 7.4, 23°C); Escherichia coli [Alhamadsheh 2008]
- 0.0000118 mM for [4-(1,4-dihydroxynaphthalene-2-sulfonyl)phenyl]carbamic acid (pH 7.4, 23°C); Escherichia coli [Alhamadsheh 2008]
- 0.0000136 mM for 2-(4-methylbenzene-1-sulfonyl)naphthalene-1,4-diol (pH 7.4, 23°C); Escherichia coli [Alhamadsheh 2008]
- 0.0000154 mM for 2-(naphthalene-2-sulfonyl)naphthalene-1,4-diol (pH 7.4, 23°C); Escherichia coli [Alhamadsheh 2008]
- 0.000016 mM for SB418011 (potent inhibition, the IC50 is 16 nM); Streptococcus pneumoniae [Khandekar 2001]
- 0.0000275 mM for 2-(methanesulfonyl)naphthalene-1,4-diol (pH 7.4, 23°C); Plasmodium falciparum [Alhamadsheh 2008]
- 0.000028 mM for 2-[(4'-methanesulfonyl-2-phenoxybiphenyl-4-carbonyl)amino]benzoic acid (IC50 is 0.000028 mM); Enterococcus faecalis [Nie 2005]
- 0.0000296 mM for [4-(1,4-dihydroxynaphthalene-2-sulfonyl)phenyl]carbamic acid (pH 7.4, 23°C); Plasmodium falciparum [Alhamadsheh 2008]
- 0.00004 mM for 1-[(6-chloro-1,3-benzodioxol-5-yl)methyl]-5-[(2,6-dichlorobenzyl)oxy]-1H-indole-2-carboxylic acid; Haemophilus influenzae [Castillo 2008]
- 0.0000465 mM for 3-(1,4-dihydroxynaphthalene-2-sulfonyl)propanoic acid (pH 7.4, 23°C); Plasmodium falciparum [Alhamadsheh 2008]
- 0.000056 mM for 2-[(2-phenoxybiphenyl-4-carbonyl)amino]benzoic acid (IC50 is 0.000056 mM); Enterococcus faecalis [Nie 2005]
- 0.000062 mM for 2-(4-bromo-3-phenoxybenzoylamino)-6-hydroxybenzoic acid (IC50 is 0.000062 mM); Enterococcus faecalis [Nie 2005]
- 0.0000726 mM for 2-(4-propylbenzene-1-sulfonyl)naphthalene-1,4-diol (pH 7.4, 23°C); Plasmodium falciparum [Alhamadsheh 2008]
- 0.0000736 mM for 2-(4-methylbenzene-1-sulfonyl)naphthalene-1,4-diol (pH 7.4, 23°C); Plasmodium falciparum [Alhamadsheh 2008]
- 0.0000873 mM for 2-(methanesulfonyl)naphthalene-1,4-diol (pH 7.4, 23°C); Escherichia coli [Alhamadsheh 2008]
- 0.000096 mM for 2-[(2-phenoxy-4'-trifluoromethylbiphenyl-4-carbonyl)amino]benzoic acid (IC50 is 0.000096 mM); Enterococcus faecalis [Nie 2005]
- 0.0000965 mM for 3-(1,4-dihydroxynaphthalene-2-sulfonyl)propanoic acid (pH 7.4, 23°C); Escherichia coli [Alhamadsheh 2008]
- 0.00011 mM for 2-(3-phenoxy-4-pyridin-3-ylbenzoylamino)benzoic acid (IC50 is 0.00011 mM); Enterococcus faecalis [Nie 2005]
- 0.0001124 mM for 2-(4-methylbenzene-1-sulfonyl)anthracene-1,4-diol (pH 7.4, 23°C); Escherichia coli [Alhamadsheh 2008]
- 0.0001287 mM for 2-(4-chlorobenzene-1-sulfonyl)naphthalene-1,4-diol (pH 7.4, 23°C); Plasmodium falciparum [Alhamadsheh 2008]
- 0.00013 mM for 1,1'-disulfanediyldinaphthalen-2-ol; Plasmodium falciparum [Lee 2009c]
- 0.00013 mM for 4,4'-sulfonylbis(3-chloroaniline); Plasmodium falciparum [Lee 2009c]
- 0.00014 mM for 1-(4-carboxybutyl)-5-[(2,6-dichlorobenzyl)oxy]-1H-indole-2-carboxylic acid; Escherichia coli [Castillo 2008]
- 0.00014 mM for 2,2'-disulfanediylbis(4-chlorophenol); Plasmodium falciparum [Lee 2009c]
- 0.00016 mM for 2-[(2',4'-difluoro-2-phenoxybiphenyl-4-carbonyl)amino]benzoic acid (IC50 is 0.00016 mM); Enterococcus faecalis [Nie 2005]
- 0.00016 mM for 2-[(4'-methyl-2-phenoxybiphenyl-4-carbonyl)amino]benzoic acid (IC50 is 0.00016 mM); Enterococcus faecalis [Nie 2005]
- 0.00016 mM for 4,5-dichloro-1,2-dithiole-3-one (IC50 is 0.00016 mM); Staphylococcus aureus [He 2004]
- 0.0001872 mM for 2-(4-methylbenzene-1-sulfonyl)naphthalene-1,4-dione (pH 7.4, 23°C); Escherichia coli [Alhamadsheh 2008]
- 0.00022 mM for 2-[(4'-ethoxy-2-phenoxybiphenyl-4-carbonyl)amino]benzoic acid (IC50 is 0.00022 mM); Enterococcus faecalis [Nie 2005]
- 0.00024 mM for 2-[(4'-fluoro-3'-methyl-2-phenoxybiphenyl-4-carbonyl)amino]benzoic acid (IC50 is 0.00024 mM); Enterococcus faecalis [Nie 2005]
- 0.00024 mM for 4,4'-disulfanediylbis(2,3,6-trichlorophenol); Plasmodium falciparum [Lee 2009c]
- 0.00024 mM for 6-amino-2-hydroxy-2,5-dimethylhexanamide; Plasmodium falciparum [Lee 2009c]
- 0.00025 mM for 2-[(4'-chloro-3'-methyl-2-phenoxybiphenyl-4-carbonyl)amino]benzoic acid (IC50 is 0.00025 mM); Enterococcus faecalis [Nie 2005]
- 0.00027 mM for 2-[4-(3,5-dimethylpiperidin-1-yl)-3-phenoxybenzoylamino]benzoic acid (IC50 is 0.00027 mM); Enterococcus faecalis [Nie 2005]
- 0.0002787 mM for 2-(benzenesulfonyl)naphthalene-1,4-diol (pH 7.4, 23°C); Plasmodium falciparum [Alhamadsheh 2008]
- 0.00028 mM for 2,5-dichloro-4-nitro-N-[4-(trifluoromethyl)phenyl]thiophene-3-sulfonamide; Plasmodium falciparum [Lee 2009c]
- 0.00029 mM for 2-(3-phenoxy-4-piperidin-1-ylbenzoylamino)benzoic acid (IC50 is 0.00029 mM); Enterococcus faecalis [Nie 2005]
- 0.00032 mM for 2-(butylsulfonyl)ethyl 4-nitrobenzoate; Plasmodium falciparum [Lee 2009c]
- 0.00033 mM for 2-[(3',4'-difluoro-2-phenoxybiphenyl-4-carbonyl)amino]benzoic acid (IC50 is 0.00033 mM); Enterococcus faecalis [Nie 2005]
- 0.0003411 mM for 2-(4-methylbenzene-1-sulfonyl)anthracene-1,4-diol (pH 7.4, 23°C); Plasmodium falciparum [Alhamadsheh 2008]
- 0.00038 mM for 2-[(4-methylphenyl)sulfonyl]naphthalene-1,4-diol; Plasmodium falciparum [Lee 2009c]
- 0.000393 mM for 2-(naphthalene-2-sulfonyl)naphthalene-1,4-diol (pH 7.4, 23°C); Plasmodium falciparum [Alhamadsheh 2008]
- 0.00041 mM for 2-[(4'-hydroxy-2-phenoxybiphenyl-4-carbonyl)amino]benzoic acid (IC50 is 0.00041 mM); Enterococcus faecalis [Nie 2005]
- 0.00041 mM for 2-hydroxy-6-(3-phenoxybenzoylamino)benzoic acid (IC50 is 0.00041 mM); Enterococcus faecalis [Nie 2005]
- 0.00044 mM for 2-[(4-aminocyclohexyl)sulfonyl]naphthalene-1,4-diol; Plasmodium falciparum [Lee 2009c]
- 0.00045 mM for decanoyl-[acyl-carrier protein] (reversible, noncompetitive inhibition versus malonyl-[acyl-carrier-protein] and uncompetitive versus acetyl-CoA, IC50 is 0.00045 mM); Cuphea lanceolata [Brueck 1996]
- 0.00047 mM for 2-[(2-phenoxy-3'-trifluoromethoxybiphenyl-4-carbonyl)amino]benzoic acid (IC50 is 0.00047 mM); Enterococcus faecalis [Nie 2005]
- 0.00052 mM for benzyl (E)-2-[(4-methylphenyl)sulfanyl]ethenyl sulfone; Plasmodium falciparum [Lee 2009c]
- 0.00053 mM for 2,2'-trisulfane-1,3-diylbis(4-chlorophenol); Plasmodium falciparum [Lee 2009c]
- 0.00057 mM for 2-[(3'-chloro-4'-fluoro-2-phenoxybiphenyl-4-carbonyl)amino]benzoic acid (IC50 is 0.00057 mM); Enterococcus faecalis [Nie 2005]
- 0.00063 mM for bis(4-chlorophenyl)trisulfane; Plasmodium falciparum [Lee 2009c]
- 0.00065 mM for diphenyl sulfide; Plasmodium falciparum [Lee 2009c]
- 0.00078 mM for 4-phenyl-5-phenylimino-[1,2,4]dithiazolidin-3-one (CAS-No. 5338-82-9, IC50 is 0.00078 mM); Staphylococcus aureus [He 2002]
- 0.00079 mM for 2-[(3'-isopropyl-2-phenoxybiphenyl-4-carbonyl)amino]benzoic acid (IC50 is 0.00079 mM); Enterococcus faecalis [Nie 2005]
- 0.00088 mM for 1-[(6-chloro-1,3-benzodioxol-5-yl)methyl]-5-[(2,6-dichlorobenzyl)oxy]-1H-indole-2-carboxylic acid; Escherichia coli [Castillo 2008]
- 0.00088 mM for N-(3-(5-bromo-2-hydroxybenzylideneamino)propyl)-2-hydroxybenzamide (pH and temperature not specified in the publication); Escherichia coli [Wang 2013]
- 0.0009 mM for 3-(4-phenoxybenzyl)-1,3-thiazolidin-2-one 1,1-dioxide; Escherichia coli [Alhamadsheh 2007a]
- 0.0009 mM for 3-(biphenyl-4-ylmethyl)-1,3-thiazolidin-2-one 1,1-dioxide (IC50: 0.0009 mM); Escherichia coli [Alhamadsheh 2007a]
- 0.0009 mM for 3-[(4-phenoxyphenyl)methyl]-1lambda6,3-thiazolidine-1,1,2-trione (pH not specified in the publication, temperature not specified in the publication); Escherichia coli [Alhamadsheh 2008]
- 0.001 mM for 2-[[(3-phenoxy-4-thiomorpholin-4-ylphenyl)carbonyl]amino]benzoic acid; Escherichia coli [Castillo 2008]
- 0.0011 mM for 2-(4-bromo-3-phenoxybenzoylamino)benzoic acid (IC50 is 0.0011 mM); Enterococcus faecalis [Nie 2005]
- 0.0011 mM for 3-benzyl-1,3-thiazolidin-2-one 1,1-dioxide; Escherichia coli [Alhamadsheh 2007a]
- 0.0011 mM for 3-benzyl-1,3-thiazolidin-2-one 1,1-dioxide (IC50: 0.0011 mM); Escherichia coli [Alhamadsheh 2007a]
- 0.0011 mM for 3-benzyl-1lambda6,3-thiazolidine-1,1,2-trione (pH not specified in the publication, temperature not specified in the publication); Escherichia coli [Alhamadsheh 2008]
- 0.0012 mM for 2-(3-phenoxy-4-thiomorpholin-4-ylbenzoylamino)benzoic acid (IC50 is 0.0012 mM); Enterococcus faecalis [Nie 2005]
- 0.0012 mM for decyl-CoA disulfide; Mycobacterium tuberculosis [Alhamadsheh 2007b]
- 0.0014 mM for 2-hydroxy-6-[[(2-phenoxybiphenyl-4-yl)carbonyl]amino]benzoic acid; Escherichia coli [Castillo 2008]
- 0.0014 mM for bis(4-methylphenyl)trisulfane; Plasmodium falciparum [Lee 2009c]
- 0.0015 mM for S-[2-(4-methoxyphenyl)-2-oxoethyl] benzenesulfonothioate; Plasmodium falciparum [Lee 2009c]
- 0.0016 mM for 2-((4-bromo-3-[(diethylamino)sulfonyl]benzoyl)amino)benzoic acid (pH and temperature not specified in the publication); Enterococcus faecalis [Mittal 2015]
- 0.0016 mM for 2-(4-bromo-3-diethylsulfamoylbenzoylamino)-benzoic acid (IC50 is 0.0016 mM); Enterococcus faecalis [Nie 2005]
- 0.0016 mM for 2-[(2-diethylsulfamoyl-biphenyl-4-carbonyl)amino]benzoic acid (IC50 is 0.0016 mM); Enterococcus faecalis [Nie 2005]
- 0.0018 mM for 4-[(1Z)-N,2-bis(4-chlorophenyl)ethanimidoyl]benzene-1,3-diol (pH and temperature not specified in the publication); Escherichia coli [Wang 2013]
- 0.0019 mM for 2,2'-disulfanediyldiphenol; Plasmodium falciparum [Lee 2009c]
- 0.0019 mM for 3-(2-phenylethyl)-1,3-thiazolidin-2-one 1,1-dioxide; Escherichia coli [Alhamadsheh 2007a]
- 0.0019 mM for 3-(2-phenylethyl)-1,3-thiazolidin-2-one 1,1-dioxide (IC50: 0.0019 mM); Escherichia coli [Alhamadsheh 2007a]
- 0.0019 mM for 3-(2-phenylethyl)-1lambda6,3-thiazolidine-1,1,2-trione (pH not specified in the publication, temperature not specified in the publication); Escherichia coli [Alhamadsheh 2008]
- 0.0019 mM for 5-chloro-4-phenyl-[1,2]-dithiol-3-one (CAS-No. 2425-05-0, IC50 is 0.0019 mM); Staphylococcus aureus [He 2002]
- 0.00192 mM for 5-chloro-4-phenyl-3H-1,2-dithiol-3-one; Staphylococcus aureus [Castillo 2008]
- 0.002 mM for 2-[[(3-phenoxy-4-piperidin-1-ylphenyl)carbonyl]amino]benzoic acid; Escherichia coli [Castillo 2008]
- 0.002 mM for 4,5-dichloro-1,2-dithiole-3-one (IC50 is 0.002 mM); Escherichia coli [He 2004]
- 0.002 mM for 5-[(2-bromobenzyl)oxy]-1-[4-(trifluoromethyl)benzyl]-1H-indole-2-carboxylic acid (pH 7.0, 37°C); Francisella tularensis subsp. holarctica [Wen 2009]
- 0.0021 mM for (E)-tert-butyl 4-((3,4-dihydro-2H-benzo[b][1,4]dioxepin-7-yl)methyleneamino)piperidine-1-carboxylate (at pH 7.0 and 37°C); Escherichia coli [Zhou 2017]
- 0.0021 mM for 2-(4-cyclopentylmethoxy-3-diethylsulfamoylbenzoylamino)benzoic acid (IC50 is 0.0021 mM); Enterococcus faecalis [Nie 2005]
- 0.0021 mM for 4'-(2-carboxyphenylcarbamoyl)-2'-phenoxybiphenyl-4-carboxylic acid (IC50 is 0.0021 mM); Enterococcus faecalis [Nie 2005]
- 0.0021 mM for N'-[(E)-(3,5-dichloro-2-hydroxyphenyl)methylidene]-4-hydroxy-3-methoxybenzohydrazide (pH and temperature not specified in the publication); Escherichia coli [Wang 2013]
- 0.0022 mM for 2,5-dichloro-N-[4-(trifluoromethyl)phenyl]thiophene-3-sulfonamide; Plasmodium falciparum [Lee 2009c]
- 0.0022 mM for 2-(3-diethylsulfamoyl-4-piperidin-1-ylbenzoylamino)benzoic acid (IC50 is 0.0022 mM); Enterococcus faecalis [Nie 2005]
- 0.00225 mM for 4,5-dichloro-3H-1,2-dithiol-3-one; Staphylococcus aureus [Castillo 2008]
- 0.0024 mM for 2-hydroxy-6-[[(2-phenoxybiphenyl-4-yl)carbonyl]amino]benzoic acid; Haemophilus influenzae [Castillo 2008]
- 0.0024 mM for 3-[(4'-cyclopentylbiphenyl-4-yl)methyl]-1,3-thiazolidin-2-one 1,1-dioxide (IC50: 0.0024 mM); Escherichia coli [Alhamadsheh 2007a]
- 0.0024 mM for 3-[4-(4-cyclopentylphenoxy)benzyl]-1,3-thiazolidin-2-one 1,1-dioxide; Escherichia coli [Alhamadsheh 2007a]
- 0.0024 mM for 3-[[4-(4-cyclopentylphenoxy)phenyl]methyl]-1lambda6,3-thiazolidine-1,1,2-trione (pH not specified in the publication, temperature not specified in the publication); Escherichia coli [Alhamadsheh 2008]
- 0.00243 mM for methyl 2-(2-bromoacetamido)-5-(3-chlorophenyl) thiazole-4-carboxylate; Mycobacterium tuberculosis [Al-Balas 2009]
- 0.0025 mM for (E)-1-(2-methyl-5-nitro-1H-imidazol-1-yl)propan-2-yl 3-(biphenyl-4-yl)acrylate (pH 7.0, temperature not specified in the publication); Escherichia coli [Zhang 2011]
- 0.0025 mM for 1-(2-methyl-5-nitro-1H-imidazol-1-yl)propan-2-yl (2E)-3-(biphenyl-4-yl)prop-2-enoate (pH and temperature not specified in the publication); Escherichia coli [Wang 2013]
- 0.0026 mM for (Z)-ethyl 3-(p-toluidino)-2-(4-(benzyloxy)phenyl)acrylate (pH 7.0, temperature not specified in the publication); Escherichia coli [Li 2011b]
- 0.0026 mM for ethyl (2Z)-2-[4-(benzyloxy)phenyl]-3-[(4-methylphenyl)amino]prop-2-enoate (pH and temperature not specified in the publication); Escherichia coli [Wang 2013]
- 0.0027 mM for 2-(3-phenoxybenzoylamino)benzoic acid (IC50 is 0.0027 mM); Enterococcus faecalis [Nie 2005]
- 0.0027 mM for 4-fluoro-2-[(E)-[[2-(4-hydroxyphenyl)ethyl]imino]methyl]phenol (pH and temperature not specified in the publication); Escherichia coli [Wang 2013]
- 0.0028 mM for 2-chloro-4-sulfanylphenol; Plasmodium falciparum [Lee 2009c]
- 0.003 mM for 4'-[(3-hydroxy-2,4-dimethyl-5-oxo-2,5-dihydrothiophen-2-yl)methyl]biphenyl-4-carboxylic acid; Mycobacterium tuberculosis [Al-Balas 2009]
- 0.0031 mM for 2,2'-sulfanediylbis(4-chlorophenol); Plasmodium falciparum [Lee 2009c]
- 0.00319 mM for 4,5-dichloro-3H-1,2-dithiole-3-thione; Staphylococcus aureus [Castillo 2008]
- 0.0032 mM for 2-(4-morpholin-4-yl-3-phenoxybenzoylamino)benzoic acid (IC50 is 0.0032 mM); Enterococcus faecalis [Nie 2005]
- 0.0032 mM for 2-[4-[3-bromo-4-(hydroxymethyl)phenyl]piperazin-1-yl]-1-(5-nitrofuran-2-yl)ethanone; Plasmodium falciparum [Lee 2009c]
- 0.0032 mM for methyl 2-(2-bromoacetamido)-5-phenylthiazole-4-carboxylate; Mycobacterium tuberculosis [Al-Balas 2009]
- 0.0033 mM for (Z)-ethyl 2-(4-(benzyloxy)phenyl)-3-(4-bromophenylamino)acrylate (pH 7.0, temperature not specified in the publication); Escherichia coli [Li 2011b]
- 0.0035 mM for N'-[(1E,2E)-3-(2-nitrophenyl)prop-2-en-1-ylidene]-2,3-dihydro-1,4-benzodioxine-5-carbohydrazide (pH 7.4, 37°C); Escherichia coli [Song 2014]
- 0.0036 mM for 2,4-dibromo-6-[(E)-[2-[4-(3,4-dichlorophenyl)-1,3-thiazol-2-yl]hydrazinylidene]methyl]phenol (pH and temperature not specified in the publication); Escherichia coli [Wang 2013]
- 0.0036 mM for 2,4-dibromo-6-[(E)-[[4-(3,4-dichlorophenyl)-1,3-thiazol-2-yl]hydrazono]methyl]phenol; Escherichia coli [BRENDA reference 702601]
- 0.0037 mM for 2-[3-(3-carboxyphenoxy)benzoylamino]benzoic acid (IC50 is 0.0037 mM); Enterococcus faecalis [Nie 2005]
- 0.0038 mM for (E)-N-((3,4-dihydro-2H-benzo[b][1,4]dioxepin-7-yl)-methylene)-5-(trifluoromethyl)pyridin-2-amine (at pH 7.0 and 37°C); Escherichia coli [Zhou 2017]
- 0.0038 mM for 2-(4-fluoro-3-phenoxybenzoylamino)benzoic acid (IC50 is 0.0038 mM); Enterococcus faecalis [Nie 2005]
- 0.0038 mM for 2-hydroxy-6-[[(2-phenoxybiphenyl-4-yl)carbonyl]amino]benzoic acid; Staphylococcus aureus [Castillo 2008]
- 0.004 mM for 1-(2,6-dichlorobenzyl)-5-[[4-(trifluoromethyl)benzyl]oxy]-1H-indole-2-carboxylic acid (pH 7.0, 37°C); Francisella tularensis subsp. holarctica [Wen 2009]
- 0.004 mM for decanoyl-CoA (IC50 is 0.004 mM); Cuphea lanceolata [Brueck 1996]
- 0.00404 mM for (5R)-5-[3-(4-acetylphenyl)prop-2-yn-1-yl]-4-hydroxy-3,5-dimethylthiophen-2(5H)-one; Mycobacterium tuberculosis [Castillo 2008]
- 0.0042 mM for 1-[5-(4-fluorophenyl)-3-(4-methoxyphenyl)-4,5-dihydro-1H-pyrazol-1-yl]ethanone (pH and temperature not specified in the publication); Escherichia coli [Wang 2013]
- 0.0042 mM for 1-[5-(4-fluorophenyl)-3-(4-methoxyphenyl)-4,5-dihydro-1H-pyrazol-1-yl]ethanone (pH not specified in the publication, temperature not specified in the publication); Escherichia coli [Lv 2010]
- 0.0043 mM for 1-(4-[(E)-[3-(benzyloxy)benzylidene]amino]phenyl)-3-phenylthiourea (pH and temperature not specified in the publication); Escherichia coli [Wang 2013]
- 0.0043 mM for 2-(2-methoxyphenyl)-5-((2-methyl-5-nitro-1H-imidazol-1-yl)methyl)-1,3,4-oxadiazole (pH 7.0, temperature not specified in the publication); Escherichia coli [Li 2012]
- 0.0043 mM for 2-(2-methoxyphenyl)-5-[(2-methyl-5-nitro-1H-imidazol-1-yl)methyl]-1,3,4-oxadiazole (pH and temperature not specified in the publication); Escherichia coli [Wang 2013]
- 0.0044 mM for 2-[3-(4-carboxyphenoxy)benzoylamino]benzoic acid (IC50 is 0.0044 mM); Enterococcus faecalis [Nie 2005]
- 0.0046 mM for 2-[3-(3,4-dichlorophenyl)-5-(furan-2-yl)-4,5-dihydro-1H-pyrazol-1-yl]-4-phenyl-1,3-thiazole (pH and temperature not specified in the publication); Escherichia coli [Wang 2013]
- 0.0046 mM for 2-[5-(furan-2-yl)-3-(4-methylphenyl)-4,5-dihydro-1H-pyrazol-1-yl]-4-phenyl-1,3-thiazole (pH 7.0, temperature not specified in the publication); Escherichia coli [Yang 2012]
- 0.0047 mM for 1-(5-bromo-2-hydroxybenzyl)-1-(4-chlorophenyl)-3-phenylurea (pH 7.0, temperature not specified in the publication); Escherichia coli [Li 2011a]
- 0.0047 mM for 1-(5-bromo-2-hydroxybenzyl)-1-(4-chlorophenyl)-3-phenylurea (pH and temperature not specified in the publication); Escherichia coli [Wang 2013]
- 0.0049 mM for ethyl 4-methylpyridine-3-carboxylate; Plasmodium falciparum [Lee 2009c]
- 0.0049 mM for penicillin G (pH 7.0, 37°C); Escherichia coli [Li 2014]
- 0.005 mM for 2-[3-(4-fluorophenoxy)benzoylamino]benzoic acid (IC50 is 0.005 mM); Enterococcus faecalis [Nie 2005]
- 0.005 mM for 2-hydroxy-4-[(phenylsulfonyl)amino]benzoic acid; Plasmodium falciparum [Lee 2009c]
- 0.0051 mM for 2-((2-methyl-5-nitro-1H-imidazol-1-yl)methyl)-5-(2-methylbenzyl)-1,3,4-oxadiazole (pH 7.0, temperature not specified in the publication); Escherichia coli [Li 2012]
- 0.0052 mM for N-[3,5-bis(trifluoromethyl)phenyl]-4-[[3,5-bis(trifluoromethyl)phenyl]amino]-3-nitrocyclopenta-1,3-diene-1-sulfonamide; Plasmodium falciparum [Lee 2009c]
- 0.0053 mM for 3-(biphenyl-4-ylmethyl)-1,3-thiazolidine-2-thione (IC50: 0.0053 mM); Plasmodium falciparum [Alhamadsheh 2007a]
- 0.0053 mM for 3-[4-(4-cyclopentylphenoxy)benzyl]-1,3-thiazolidine-2-thione; Plasmodium falciparum [Alhamadsheh 2007a]
- 0.0053 mM for 4-(4-biphenyl-4-ylcyclohexyl)-1,3-thiazolidine-2-thione (IC50: 0.0053 mM); Plasmodium falciparum [Alhamadsheh 2007a]
- 0.0057 mM for 2-([[4-(3,5-dimethylpiperidin-1-yl)-3-phenoxyphenyl]carbonyl]amino)benzoic acid; Escherichia coli [Castillo 2008]
- 0.0058 mM for 3-bromo-N-[4-(4-bromophenyl)-1,3-thiazol-2-yl]benzamide (pH 7.0, 37°C, recombinant His-tagged enzyme); Escherichia coli [Li 2014]
- 0.006 mM for 1-(2,6-dichlorobenzyl)-5-[(3-methoxybenzyl)oxy]-1H-indole-2-carboxylic acid (pH 7.0, 37°C); Francisella tularensis subsp. holarctica [Wen 2009]
- 0.006 mM for 2-fluoro-6-(3-phenoxybenzoylamino)benzoic acid (IC50 is 0.006 mM); Enterococcus faecalis [Nie 2005]
- 0.006 mM for 5-[(2,6-dichlorobenzyl)oxy]-1-[4-(trifluoromethyl)benzyl]-1H-indole-2-carboxylic acid (pH 7.0, 37°C); Francisella tularensis subsp. holarctica [Wen 2009]
- 0.0061 mM for 2-(3-diethylsulfamoyl-4-phenoxybenzoylamino)benzoic acid (IC50 is 0.0061 mM); Enterococcus faecalis [Nie 2005]
- 0.0066 mM for 1-(5-bromo-2-hydroxybenzyl)-1-(4-fluorophenyl)-3-phenylurea (pH 7.0, temperature not specified in the publication); Escherichia coli [Li 2011a]
- 0.0066 mM for N'-[(1E,2E)-3-(4-methoxyphenyl)prop-2-en-1-ylidene]-2,3-dihydro-1,4-benzodioxine-6-carbohydrazide (pH 7.4, 37°C); Escherichia coli [Song 2014]
- 0.0066 mM for N-[4-(4-bromophenyl)-1,3-thiazol-2-yl]-3-methoxybenzamide (pH 7.0, 37°C, recombinant His-tagged enzyme); Escherichia coli [Li 2014]
- 0.0067 mM for (E)-1-(2-methyl-5-nitro-1H-imidazol-1-yl)propan-2-yl 3-(4-(benzyloxy)phenyl)acrylate (pH 7.0, temperature not specified in the publication); Escherichia coli [Zhang 2011]
- 0.0067 mM for (E)-1-(6-chloropyridin-3-yl)-N-((3,4-dihydro-2Hbenzo[b][1,4]dioxepin-7-yl)methylene)methanamine (at pH 7.0 and 37°C); Escherichia coli [Zhou 2017]
- 0.0068 mM for 4-bromo-2-[(E)-[[4-(4-chlorophenyl)-1,3-thiazol-2-yl]hydrazono]methyl]phenol; Escherichia coli [BRENDA reference 702601]
- 0.007 mM for 1-(4-carboxybutyl)-5-[(2,6-dichlorobenzyl)oxy]-1H-indole-2-carboxylic acid; Haemophilus influenzae [Castillo 2008]
- 0.007 mM for 1-[4-(trifluoromethyl)benzyl]-5-[[4-(trifluoromethyl)benzyl]oxy]-1H-indole-2-carboxylic acid (pH 7.0, 37°C); Francisella tularensis subsp. holarctica [Wen 2009]
- 0.00702 mM for (5R)-5-[3-(4-acetyl-3-hydroxyphenyl)prop-2-yn-1-yl]-4-hydroxy-3,5-dimethylthiophen-2(5H)-one; Mycobacterium tuberculosis [Castillo 2008]
- 0.0074 mM for (E)-N-((3,4-dihydro-2H-benzo[b][1,4]dioxepin-7-yl)-methylene)-3-methylpyridin-2-amine (at pH 7.0 and 37°C); Escherichia coli [Zhou 2017]
- 0.0076 mM for 1-[5-(4-chlorophenyl)-3-(4-methoxyphenyl)-4,5-dihydro-1H-pyrazol-1-yl]ethanone (pH not specified in the publication, temperature not specified in the publication); Escherichia coli [Lv 2010]
- 0.008 mM for thiolactomycin (weak inhibition, the IC50 is 0.008 mM); Streptococcus pneumoniae [Khandekar 2001]
- 0.0082 mM for (E)-1-(2-methyl-5-nitro-1H-imidazol-1-yl)propan-2-yl 3-(3-fluorophenyl)acrylate (pH 7.0, temperature not specified in the publication); Escherichia coli [Zhang 2011]
- 0.0082 mM for (Z)-ethyl 2-(4-(benzyloxy)phenyl)-3-(4-fluorophenylamino)acrylate (pH 7.0, temperature not specified in the publication); Escherichia coli [Li 2011b]
- 0.0084 mM for 2-(3-diethylsulfamoyl-4-fluorobenzoylamino)benzoic acid (IC50 is 0.0084 mM); Enterococcus faecalis [Nie 2005]
- 0.0084 mM for 2-[3-(4-fluorophenyl)-5-(furan-2-yl)-4,5-dihydro-1H-pyrazol-1-yl]-1,3-thiazol-4(5H)-one (pH 7.0, temperature not specified in the publication); Escherichia coli [Yang 2012]
- 0.0085 mM for (E)-ethyl 2-(4-(benzyloxy)phenyl)-3-(4-isopropylphenylamino)acrylate (pH 7.0, temperature not specified in the publication); Escherichia coli [Li 2011b]
- 0.009 mM for N'-[(1E,2E)-3-(4-nitrophenyl)prop-2-en-1-ylidene]-2,3-dihydro-1,4-benzodioxine-2-carbohydrazide (pH 7.4, 37°C); Escherichia coli [Song 2014]
- 0.0093 mM for N-[4-(4-bromophenyl)-1,3-thiazol-2-yl]-3-chlorobenzamide (pH 7.0, 37°C, recombinant His-tagged enzyme); Escherichia coli [Li 2014]
- 0.0094 mM for (E)-1-(2-methyl-5-nitro-1H-imidazol-1-yl)propan-2-yl 3-(2,4-dichlorophenyl)acrylate (pH 7.0, temperature not specified in the publication); Escherichia coli [Zhang 2011]
- 0.0094 mM for 2-(3-methoxyphenyl)-5-((2-methyl-5-nitro-1H-imidazol-1-yl)methyl)-1,3,4-oxadiazole (pH 7.0, temperature not specified in the publication); Escherichia coli [Li 2012]
- 0.0094 mM for N'-[(1E,2E)-3-(4-nitrophenyl)prop-2-en-1-ylidene]-2,3-dihydro-1,4-benzodioxine-5-carbohydrazide (pH 7.4, 37°C); Escherichia coli [Song 2014]
- 0.0097 mM for 2-[3-(4-bromophenyl)-5-(furan-2-yl)-4,5-dihydro-1H-pyrazol-1-yl]-4-phenyl-1,3-thiazole (pH 7.0, temperature not specified in the publication); Escherichia coli [Yang 2012]
- 0.0099 mM for (E)-6-((3,4-dihydro-2H-benzo[b][1,4]dioxepin-7-yl)-methyleneamino)nicotinonitrile (at pH 7.0 and 37°C); Escherichia coli [Zhou 2017]
- 0.01 mM for 2-[3-(pyridin-4-yloxy)benzoylamino]benzoic acid (IC50 is 0.010 mM); Enterococcus faecalis [Nie 2005]
- 0.0101 mM for 1-(4-chlorophenyl)-1-(3,5-dibromo-2-hydroxybenzyl)-3-phenylurea (pH 7.0, temperature not specified in the publication); Escherichia coli [Li 2011a]
- 0.0101 mM for 3-(3-phenoxybenzoylamino)thiophene-2-carboxylic acid (IC50 is 0.0101 mM); Enterococcus faecalis [Nie 2005]
- 0.0104 mM for 1-[5-(4-bromophenyl)-3-(4-methoxyphenyl)-4,5-dihydro-1H-pyrazol-1-yl]ethanone (pH not specified in the publication, temperature not specified in the publication); Escherichia coli [Lv 2010]
- 0.0108 mM for 3-[(4'-cyclopentylbiphenyl-4-yl)methyl]-1,3-thiazolidin-2-one 1,1-dioxide (IC50: 0.0108 mM); Plasmodium falciparum [Alhamadsheh 2007a]
- 0.0108 mM for 3-[4-(4-cyclopentylphenoxy)benzyl]-1,3-thiazolidin-2-one 1,1-dioxide; Plasmodium falciparum [Alhamadsheh 2007a]
- 0.0108 mM for 4,4'-sulfanediyldibenzene-1,3-diol; Plasmodium falciparum [Lee 2009c]
- 0.0109 mM for 2-[3-(4-methylphenyl)-5-(thiophen-2-yl)-4,5-dihydro-1H-pyrazol-1-yl]-4-phenyl-1,3-thiazole (pH 7.0, temperature not specified in the publication); Escherichia coli [Yang 2012]
- 0.0109 mM for 3-(4-phenoxybenzyl)-1,3-thiazolidin-2-one; Escherichia coli [Alhamadsheh 2007a]
- 0.0109 mM for 3-(biphenyl-4-ylmethyl)-1,3-thiazolidin-2-one (IC50: 0.0109 mM); Escherichia coli [Alhamadsheh 2007a]
- 0.0109 mM for 3-[(4-phenoxyphenyl)methyl]-1,3-thiazolidin-2-one (pH not specified in the publication, temperature not specified in the publication); Escherichia coli [Alhamadsheh 2008]
- 0.0111 mM for 3-[4-(4-cyclopentylphenoxy)benzyl]-1,3-thiazolidin-2-one; Plasmodium falciparum [Alhamadsheh 2007a]
- 0.0111 mM for 4-(4-biphenyl-4-ylcyclohexyl)-1,3-thiazolidin-2-one (IC50: 0.0111 mM); Plasmodium falciparum [Alhamadsheh 2007a]
- 0.0113 mM for N'-[(1E,2E)-3-(4-bromophenyl)prop-2-en-1-ylidene]-2,3-dihydro-1,4-benzodioxine-5-carbohydrazide (pH 7.4, 37°C); Escherichia coli [Song 2014]
- 0.0114 mM for 2-(3-diethylsulfamoyl-4-methoxybenzoylamino)benzoic acid (IC50 is 0.0114 mM); Enterococcus faecalis [Nie 2005]
- 0.0117 mM for 4-chloro-2-[(E)-[[4-(4-chlorophenyl)-1,3-thiazol-2-yl]hydrazono]methyl]phenol; Escherichia coli [BRENDA reference 702601]
- 0.0123 mM for (E)-4-chloro-N-((3,4-dihydro-2H-benzo[b][1,4]dioxepin-7-yl)methylene)pyridin-2-amine (at pH 7.0 and 37°C); Escherichia coli [Zhou 2017]
- 0.0123 mM for 3-chloro-N-(4-phenyl-1,3-thiazol-2-yl)benzamide (pH 7.0, 37°C, recombinant His-tagged enzyme); Escherichia coli [Li 2014]
- 0.0128 mM for (E)-5-chloro-N-((3,4-dihydro-2H-benzo[b][1,4]dioxepin-7-yl)methylene)pyridin-2-amine (at pH 7.0 and 37°C); Escherichia coli [Zhou 2017]
- 0.0136 mM for 2-[3-(4-methylphenyl)-5-(thiophen-2-yl)-4,5-dihydro-1H-pyrazol-1-yl]-1,3-thiazol-4(5H)-one (pH 7.0, temperature not specified in the publication); Escherichia coli [Yang 2012]
- 0.0137 mM for 3-benzyl-1,3-thiazolidin-2-one; Escherichia coli [Alhamadsheh 2007a]
- 0.0137 mM for 3-benzyl-1,3-thiazolidin-2-one (IC50: 0.0137 mM); Escherichia coli [Alhamadsheh 2007a]
- 0.0144 mM for 3-[4-(4-cyclopentylphenoxy)benzyl]-1,3-thiazolidin-2-one; Escherichia coli [Alhamadsheh 2007a]
- 0.0144 mM for 3-[[4-(4-cyclopentylphenoxy)phenyl]methyl]-1,3-thiazolidin-2-one (pH not specified in the publication, temperature not specified in the publication); Escherichia coli [Alhamadsheh 2008]
- 0.0144 mM for 4-(4-biphenyl-4-ylcyclohexyl)-1,3-thiazolidin-2-one (IC50: 0.0144 mM); Escherichia coli [Alhamadsheh 2007a]
- 0.0145 mM for (E)-N-((3,4-dihydro-2H-benzo[b][1,4]dioxepin-7-yl)-methylene)pyridin-3-amine (at pH 7.0 and 37°C); Escherichia coli [Zhou 2017]
- 0.0147 mM for N'-[(1E,2E)-3-(2-nitrophenyl)prop-2-en-1-ylidene]-2,3-dihydro-1,4-benzodioxine-6-carbohydrazide (pH 7.4, 37°C); Escherichia coli [Song 2014]
- 0.0148 mM for N'-[(1E,2E)-3-(4-bromophenyl)prop-2-en-1-ylidene]-2,3-dihydro-1,4-benzodioxine-6-carbohydrazide (pH 7.4, 37°C); Escherichia coli [Song 2014]
- 0.015 mM for 1-(2,6-dichlorobenzyl)-5-[[2-fluoro-6-(trifluoromethyl)benzyl]oxy]-1H-indole-2-carboxylic acid (pH 7.0, 37°C); Francisella tularensis subsp. holarctica [Wen 2009]
- 0.015 mM for 5-[[2-fluoro-6-(trifluoromethyl)benzyl]oxy]-1-[4-(trifluoromethyl)benzyl]-1H-indole-2-carboxylic acid (pH 7.0, 37°C); Francisella tularensis subsp. holarctica [Wen 2009]
- 0.0151 mM for (E)-N-((3,4-dihydro-2H-benzo[b][1,4]dioxepin-7-yl)-methylene)-4-methylpyridin-2-amine (at pH 7.0 and 37°C); Escherichia coli [Zhou 2017]
- 0.0156 mM for (E)-1-(2-methyl-5-nitro-1H-imidazol-1-yl)propan-2-yl 3-(4-bromophenyl)acrylate (pH 7.0, temperature not specified in the publication); Escherichia coli [Zhang 2011]

References:
[Han 1998] Han, L.; Lobo, S.; Reynolds, K.A. Characterization of beta-ketoacyl-acyl carrier protein synthase III from Streptomyces glaucescens and its role in initiation of fatty acid biosynthesis (1998), J. Bacteriol., 180, 4481-4486.
[Khandekar 2001] Khandekar, S.S.; Gentry, D.R.; Van Aller, G.S.; Warren, P.; Xiang, H.; Silverman, C.; Doyle, M.L.; Chambers, P.A.; Konstantinidis, A.K.; Brandt, M.; Daines, R.A.; Lonsdale, J.T. Identification, substrate specificity, and inhibition of the Streptococcus pneumoniae beta-ketoacyl-acyl carrier protein synthase III (FabH) (2001), J. Biol. Chem., 276, 30024-30030.
[He 2002] He, X.; Reynolds, K.A. Purification, characterization, and identification of novel inhibitors of the beta-ketoacyl-acyl carrier protein synthase III (FabH) from Staphylococcus aureus (2002), Antimicrob. Agents Chemother., 46, 1310-1318.
[He 2004] He, X.; Reeve, A.M.; Desai, U.R.; Kellogg, G.E.; Reynolds, K.A. 1,2-dithiole-3-ones as potent inhibitors of the bacterial 3-ketoacyl acyl carrier protein synthase III (FabH) (2004), Antimicrob. Agents Chemother., 48, 3093-3102.
[Heath 1996] Heath, R.J.; Rock, C.O. Inhibition of beta-ketoacyl-acyl carrier protein synthase III (FabH) by acyl-acyl carrier protein in Escherichia coli (1996), J. Biol. Chem., 271, 10996-11000.
[Choi 2000b] Choi, K.H.; Kremer, L.; Besra, G.S.; Rock, C.O. Identification and substrate specificity of beta-ketoacyl (acyl carrier protein) synthase III (mtFabH) from Mycobacterium tuberculosis (2000), J. Biol. Chem., 275, 28201-28207.
[Nie 2005] Nie, Z.; Perretta, C.; Lu, J.; Su, Y.; Margosiak, S.; Gajiwala, K.S.; Cortez, J.; Nikulin, V.; Yager, K.M.; Appelt, K.; Chu, S. Structure-based design, synthesis, and study of potent inhibitors of beta-ketoacyl-acyl carrier protein synthase III as potential antimicrobial agents (2005), J. Med. Chem., 48, 1596-1609.
[Brueck 1996] Brueck, F.M.; Brummel, M.; Schuch, R.; Spener, F. In-vitro evidence for feed-back regulation of beta-ketoacyl-acyl carrier protein synthase III in medium-chain fatty acid biosynthesis (1996), Planta, 198, 271-278.
[Jones 2003] Jones, A.L.; Gane, A.M.; Herbert, D.; Willey, D.L.; Rutter, A.J.; Kille, P.; Dancer, J.E.; Harwood, J.L. beta-Ketoacyl-acyl carrier protein synthase III from pea (Pisum sativum L.): properties, inhibition by a novel thiolactomycin analogue and isolation of a cDNA clone encoding the enzyme (2003), Planta, 216, 752-761.
[Alhamadsheh 2007a] Alhamadsheh, M.M.; Waters, N.C.; Huddler, D.P.; Kreishman-Deitrick, M.; Florova, G.; Reynolds, K.A. Synthesis and biological evaluation of thiazolidine-2-one 1,1-dioxide as inhibitors of Escherichia coli beta-ketoacyl-ACP-synthase III (FabH) (2007), Bioorg. Med. Chem. Lett., 17, 879-883.
[Wang 2007] Wang, J.; Kodali, S.; Lee, S.H.; Galgoci, A.; Painter, R.; Dorso, K.; Racine, F.; Motyl, M.; Hernandez, L.; Tinney, E.; Colletti, S.L.; Herath, K.; Cummings, R.; Salazar, O.; Gonzalez, I.; Basilio, A.; Vicente, F.; Genilloud, O.; Pelaez, F.; Jayasuriya, H.; Young, K.; Cully, D.F.; Singh, S.B. Discovery of platencin, a dual FabF and FabH inhibitor with in vivo antibiotic properties (2007), Proc. Natl. Acad. Sci. USA, 104, 7612-7616.
[Alhamadsheh 2007b] Alhamadsheh, M.M.; Musayev, F.; Komissarov, A.A.; Sachdeva, S.; Wright, H.T.; Scarsdale, N.; Florova, G.; Reynolds, K.A. Alkyl-CoA disulfides as inhibitors and mechanistic probes for FabH enzymes (2007), Chem. Biol., 14, 513-524.
[Castillo 2008] Castillo, Y.P.; Perez, M.A. Bacterial beta-ketoacyl-acyl carrier protein synthase III (FabH): an attractive target for the design of new broad-spectrum antimicrobial agents (2008), Mini Rev. Med. Chem., 8, 36-45.
[BRENDA reference 702601] BRENDA reference 702601 
[Lee 2009c] Lee, P.J.; Bhonsle, J.B.; Gaona, H.W.; Huddler, D.P.; Heady, T.N.; Kreishman-Deitrick, M.; Bhattacharjee, A.; McCalmont, W.F.; Gerena, L.; Lopez-Sanchez, M.; Roncal, N.E.; Hudson, T.H.; Johnson, J.D.; Prigge, S.T.; Waters, N.C. Targeting the fatty acid biosynthesis enzyme, beta-ketoacyl-acyl carrier protein synthase III (PfKASIII), in the identification of novel antimalarial agents (2009), J. Med. Chem., 52, 952-963.
[Al-Balas 2009] Al-Balas, Q.; Anthony, N.G.; Al-Jaidi, B.; Alnimr, A.; Abbott, G.; Brown, A.K.; Taylor, R.C.; Besra, G.S.; McHugh, T.D.; Gillespie, S.H.; Johnston, B.F.; Mackay, S.P.; Coxon, G.D. Identification of 2-aminothiazole-4-carboxylate derivatives active against Mycobacterium tuberculosis H37Rv and the beta-ketoacyl-ACP synthase mtFabH (2009), PLoS ONE, 4, e5617.
[Wen 2009] Wen, L.; Chmielowski, J.N.; Bohn, K.C.; Huang, J.K.; Timsina, Y.N.; Kodali, P.; Pathak, A.K. Functional expression of Francisella tularensis FabH and FabI, potential antibacterial targets (2009), Protein Expr. Purif., 65, 83-91.
[Lv 2010] Lv, P.C.; Sun, J.; Luo, Y.; Yang, Y.; Zhu, H.L. Design, synthesis, and structure-activity relationships of pyrazole derivatives as potential FabH inhibitors (2010), Bioorg. Med. Chem. Lett., 20, 4657-4660.
[Yang 2012] Yang, Y.S.; Zhang, F.; Gao, C.; Zhang, Y.B.; Wang, X.L.; Tang, J.F.; Sun, J.; Gong, H.B.; Zhu, H.L. Discovery and modification of sulfur-containing heterocyclic pyrazoline derivatives as potential novel class of beta-ketoacyl-acyl carrier protein synthase III (FabH) inhibitors (2012), Bioorg. Med. Chem. Lett., 22, 4619-4624.
[Li 2011a] Li, Z.L.; Li, Q.S.; Zhang, H.J.; Hu, Y.; Zhu, D.D.; Zhu, H.L. Design, synthesis and biological evaluation of urea derivatives from o-hydroxybenzylamines and phenylisocyanate as potential FabH inhibitors (2011), Bioorg. Med. Chem., 19, 4413-4420.
[Li 2011b] Li, H.Q.; Luo, Y.; Zhu, H.L. Discovery of vinylogous carbamates as a novel class of beta-ketoacyl-acyl carrier protein synthase III (FabH) inhibitors (2011), Bioorg. Med. Chem., 19, 4454-4459.
[Zhang 2011] Zhang, H.J.; Zhu, D.D.; Li, Z.L.; Sun, J.; Zhu, H.L. Synthesis, molecular modeling and biological evaluation of beta-ketoacyl-acyl carrier protein synthase III (FabH) as novel antibacterial agents (2011), Bioorg. Med. Chem., 19, 4513-4519.
[Li 2012] Li, Y.; Luo, Y.; Hu, Y.; Zhu, D.D.; Zhang, S.; Liu, Z.J.; Gong, H.B.; Zhu, H.L. Design, synthesis and antimicrobial activities of nitroimidazole derivatives containing 1,3,4-oxadiazole scaffold as FabH inhibitors (2012), Bioorg. Med. Chem., 20, 4316-4322.
[Song 2014] Song, X.; Yang, Y.; Zhao, J.; Chen, Y. Synthesis and antibacterial activity of cinnamaldehyde acylhydrazone with a 1,4-benzodioxan fragment as a novel class of potent beta-ketoacyl-acyl carrier protein synthase III (FabH) inhibitor (2014), Chem. Pharm. Bull., 62, 1110-1118.
[Wang 2013] Wang, Y.; Ma, S. Recent advances in inhibitors of bacterial fatty acid synthesis type II (FASII) system enzymes as potential antibacterial agents (2013), ChemMedChem, 8, 1589-1608.
[Li 2014] Li, J.R.; Li, D.D.; Wang, R.R.; Sun, J.; Dong, J.J.; Du, Q.R.; Fang, F.; Zhang, W.M.; Zhu, H.L. Design and synthesis of thiazole derivatives as potent FabH inhibitors with antibacterial activity (2014), Eur. J. Med. Chem., 75, 438-447.
[Ramamoorthy 2013] Ramamoorthy, D.; Turos, E.; Guida, W.C. Identification of a new binding site in E. coli FabH using molecular dynamics simulations: validation by computational alanine mutagenesis and docking studies (2013), J. Chem. Inf. Model., 53, 1138-1156.
[Mittal 2015] Mittal, A.; Johnson, M.E. Conformational diversity of bacterial FabH: implications for molecular recognition specificity (2015), J. Mol. Graph. Model., 55, 115-122.
[Shamim 2015] Shamim, A.; Abbasi, S.W.; Azam, S.S. Structural and dynamical aspects of Streptococcus gordonii FabH through molecular docking and MD simulations (2015), J. Mol. Graph. Model., 60, 180-196.
[Nanson 2015] Nanson, J.D.; Himiari, Z.; Swarbrick, C.M.; Forwood, J.K. Structural characterisation of the beta-ketoacyl-acyl carrier protein synthases, FabF and FabH, of Yersinia pestis (2015), Sci. Rep., 5, 14797.
[Zhou 2017] Zhou, Y.; Yang, Y.S.; Song, X.D.; Lu, L.; Zhu, H.L. Study of Schiff-base-derived with dioxygenated rings and nitrogen heterocycle as potential beta-ketoacyl-acyl carrier protein synthase III (FabH) inhibitors (2017), Chem. Pharm. Bull., 65, 178-185 .
[Alhamadsheh 2008] Alhamadsheh, M.; Waters, N.; Sachdeva, S.; Lee, P.; Reynolds, K. Synthesis and biological evaluation of novel sulfonyl-naphthalene-1,4-diols as FabH inhibitors (2008), Bioorg. Med. Chem. Lett., 18, 6402-6405 .